Synthesis and degradation of l-Ara-containing molecules
Metabolism of l-arabinose in plants. Toshihisa Kotake, et al. J Plant Res. 2016;129(5):781-792. PMC5897480, F3

Synthesis and degradation of l-Ara-containing molecules. UDP-l-Arap is synthesized in the de novo pathway in the Golgi apparatus and cytosol, which is shown in the left side. UDP-l-Arap is further converted to UDP-l-Araf in the cytosol. UDP-l-Araf and UDP-l-Arap serve as donor substrates in the synthesis of l-Ara-containing molecules. l-Ara-containing molecules undergo degradation by various glycoside hydrolases in the cell walls. The released l-Ara is recycled to UDP-l-Arap in the salvage pathway shown in the right side. The figure combines several reactions routes found in various plant species and is not to be understood to depict pathways found in any one particular plant. The enzymes in the de novo and salvage pathway are listed in Table

Automatic matches of the figure's words to Homo sapiens gene names (unchecked): SART1, RTRAF, UXS1, UXT
